Regulon: VanR regulon
Organism: Xanthomonas campestris pv. campestris str. ATCC 33913
Source: RegPrecise 3
Regulator type: Transcription factor
Regulation mode: repressor
Size: 3 genes in 2 operons
Method: comparative genomics reconstruction; positions are relative to the first gene's start codon
Biological process: Vanillate utilization
Effector: Vanillate
Regulator family: GntR/Others
Regulator locus tag: XCC0803
Regulog: VanR - Xanthomonadales

Regulated operons:
Operon vanR
  Sites: TTGGGATCCCAA at -158 (score 3.6); TTGGGATCCAAA at -106 (score 4.3); AATGGAGCCCAT at -1 (score 4)
  vanR (XCC0803): Transcriptional regulator for ferulate or vanillate catabolism
Operon pcaH-ligA
  Sites: ATGGGCTCCATT at -247 (score 4); TTTGGATCCCAA at -142 (score 4.3); TTGGGATCCCAA at -90 (score 3.6)
  pcaH (XCC0804): Protocatechuate 3,4-dioxygenase beta chain (EC 1.13.11.3)
  ligA (XCC0805): Protocatechuate 4,5-dioxygenase alpha chain (EC 1.13.11.8)
